CH25H (cholesterol 25-hydroxylase)
Signalling relations curated in SPIKE. Organism: Homo sapiens.

Upstream: FOXL2 activates (+) CH25H by transcription regulation [Batista 2007, PMID 17360647] [Benayoun 2009, PMID 19010791]